MNXR194555: reaction in the MetaNetX namespace

Reaction: 4-(2-aminophenyl)-2,4-dioxobutanoate (MNXM466) + L-phenylalanine (MNXM741664) = 3-phenylpyruvate (MNXM730221) + L-kynurenine (MNXM733142)
Mass and charge balanced.

The same reaction in each source database:
- Rhea 66096: 3-phenylpyruvate + L-kynurenine = 4-(2-aminophenyl)-2,4-dioxobutanoate + L-phenylalanine
